Pathway figure: Spotlight on pyroptosis: role in pathogenesis and therapeutic potential of ocular diseases
Paper: Spotlight on pyroptosis: role in pathogenesis and therapeutic potential of ocular diseases. Meini Chen, et al. J Neuroinflammation. 2022;19:183. PMC9281180, F4
Text mining of the figure suggests these Homo sapiens genes: IRAK1, IRAK4, NLRP3, MYD88, C3, DICER1, NOX4, CD36, RPE
Text mining of the figure suggests these Mus musculus genes: H20, Irak1, Irak4, Nlrp3, Myd88, C3, Dicer1, Nox4, Cd36, Rpe

Caption: Molecular signaling pathway of pyroptosis in age-related macular degeneration. A Priming of NLRP3 with TLR. B Activation of the NF‑κB pathway induces the transcription of NLRP3 and pro‑IL‑1β. C–H Components of drusen activate the NLRP3 inflammasome. C Ox-LDL can induce a large amount of ROS, targeting the CD36 receptor, thereby causing lysosomal disruption following cathepsin release, or promoting the ATP/P2X7R/Ca2+ influx pathway to activate NLRP3. D Complement components: C1Q initiates lysosomal rupture and release of cathepsin B to activate NLRP3 assembly, while C5a and C3 send priming signals to NLRP3 without a clear mechanism. E, F Aβ1-40 increases intracellular ROS via NOX4 and mitochondrial electron transport chain to activate NLRP3. G Aβ1-40 acts as a priming signal to activate the NF-κB pathway, which upregulates the transcription of NLRP3, pro-IL-18, and pro-IL-1β. H MicroRNAs: miR-191-5p is downregulated after Aβ1-40 stimulation, subsequently leading to an increase in C/EBPβ levels, resulting in the upregulation of NLRP3; miR-223 and miR-22-3p suppress NLRP3 expression. I Alu RNA due to DICER1 deficiency increases ROS production; Alu RNA-induced NF-κB-mediated NLRP3 activation and P2X7R signaling control NLRP3 inflammasome priming and activation, respectively. J ATP outflow via connexin43 hemichannels acts as a NLRP3 inflammasome signal 2 activator. K A2E, a major fluorophore in lipofuscin, activates NLRP3 by causing lysosomal damage and release of cathepsins into the cytoplasm. L Membrane attack complex (MAC) deposition triggers the assembly and activation of the NLRP3 inflammasome downstream of the Aβ1-40 priming signal. M The mature form of IL-18 mediates the activation of interleukin-1 receptor-associated kinases 1 and 4 (IRAK1 and IRAK4), which contributes to RPE cell death
